Organism: Lactococcus lactis subsp. cremoris (strain MG1363)

Member: Bifunctional protein GlmU, gene glmU (llmg_2076), UniProt A2RMV7, EC 2.7.7.23, 2.3.1.157
  alpha-D-glucosamine 1-phosphate + acetyl-CoA = N-acetyl-alpha-D-glucosamine 1-phosphate + CoA + H(+) [RHEA:13725]
  N-acetyl-alpha-D-glucosamine 1-phosphate + UTP + H(+) = UDP-N-acetyl-alpha-D-glucosamine + diphosphate [RHEA:13509]
  Cofactors: Mg(2+)
  Location: Cytoplasm
  Function: Catalyzes the last two sequential reactions in the de novo biosynthetic pathway for UDP-N-acetylglucosamine (UDP-GlcNAc). The C-terminal domain catalyzes the transfer of acetyl group from acetyl coenzyme A to glucosamine-1-phosphate (GlcN-1-P) to produce N-acetylglucosamine-1-phosphate (GlcNAc-1-P), which is converted into UDP-GlcNAc by the transfer of uridine 5-monophosphate (from uridine 5-triphosphate), a reaction catalyzed by the N-terminal domain.
  Evidence for the pathway: by sequence model

Pathway: LPS lipid A biosynthesis (bacterial outer membrane biogenesis) in Lactococcus lactis subsp. cremoris (strain MG1363).
